MNXR122748: heptaprenyldihydroxybenzoate methyltransferase

Reaction: 4-hydroxy-3-methoxy-5-(all-trans-heptaprenyl)benzoate + S-adenosyl-L-homocysteine + H(+) = S-adenosyl-L-methionine + 3,4-dihydroxy-5-(all-trans-heptaprenyl)benzoate
Mass and charge balanced.
Compounds:
- 4-hydroxy-3-methoxy-5-(all-trans-heptaprenyl)benzoate (MNXM10057; chebi:84454), C43H63O4, charge -1, SMILES COC1=C(O)C(C/C=C(\C)CC/C=C(\C)CC/C=C(\C)CC/C=C(\C)CC/C=C(\C)CC/C=C(\C)CCC=C(C)C)=CC(C(=O)[O-])=C1
- S-adenosyl-L-homocysteine (MNXM1102167; chebi:57856), C14H20N6O5S, charge 0, SMILES NC1=NC=NC2=C1N=CN2[C@@H]1O[C@H](CSCC[C@H]([NH3+])C(=O)[O-])[C@@H](O)[C@H]1O
- H(+) (MNXM1; mnx:PROTON), H, charge 1, SMILES [H+]
- S-adenosyl-L-methionine (MNXM1363767; chebi:59789), C15H23N6O5S, charge 1, SMILES C[S+](CC[C@H]([NH3+])C(=O)[O-])C[C@H]1O[C@@H](N2C=NC3=C2N=CN=C3N)[C@H](O)[C@@H]1O
- 3,4-dihydroxy-5-(all-trans-heptaprenyl)benzoate (MNXM9952; chebi:84450), C42H61O4, charge -1, SMILES CC(C)=CCC/C(C)=C/CC/C(C)=C/CC/C(C)=C/CC/C(C)=C/CC/C(C)=C/CC/C(C)=C/CC1=CC(C(=O)[O-])=CC(O)=C1O
EC numbers: 2.1.1.114 (polyprenyldihydroxybenzoate methyltransferase)

The same reaction in each source database:
- MetaCyc RXN-9287 (heptaprenyldihydroxybenzoate methyltransferase; 3-heptaprenyl-4,5-dihydroxybenzoate methyltransferase): S-adenosyl-L-methionine + 3,4-dihydroxy-5-all-trans-heptaprenylbenzoate => H+ + 3-methoxy-4-hydroxy-5-all-trans-heptaprenylbenzoate + S-adenosyl-L-homocysteine
- Rhea 44480: 3,4-dihydroxy-5-(all-trans-heptaprenyl)benzoate + S-adenosyl-L-methionine = 4-hydroxy-3-methoxy-5-(all-trans-heptaprenyl)benzoate + S-adenosyl-L-homocysteine + H(+)
- ModelSEED rxn22117 (3-heptaprenyl-4,5-dihydroxybenzoate methyltransferase; RXN-9287.c; heptaprenyldihydroxybenzoate methyltransferase): S-Adenosyl-L-methionine + 3,4-dihydroxy-5-all-trans-heptaprenylbenzoate = S-Adenosyl-homocysteine + H+ + 3-(3,7,11,15,19,23-heptamethyltetracosa-2,6,10,14,18,22-hexaenyl) -4-hydroxy-5-methoxy-benzoic acid
